# The Synthetic alpha-Helical Nanopore Reactor (pPor) Family (TC 1.D.241)

Transporter Classification Database family. Class 1: Channels/Pores; subclass 1.D: Non-Ribosomally Synthesized Channels.

The Synthetic alpha-Helical Nanopore Reactor (pPor) Family Nanopores can be used for the single-molecule sensing of folded proteins and biomacromolecules. Das et al. 2023 introduced a simplified synthetic alpha-helical transmembrane pore, pPorA, as a nanoreactor and sensor that exhibits functional versatility comparable to that of engineered protein and DNA nanopores. The pore, built from the assembly of synthetic 40-amino-acid-long peptides, is designed to contain cysteine residues within the lumen and at the pore terminus for site-specific chemical modification probed using single-channel electrical recordings. The reaction of the pore with differently charged activated thiol reagents was studied, wherein positively charged reagents electrophoretically driven into the pore resulted in pore blocking in discrete steps upon covalent bond formation. The asymmetric blockage patterns, resulting from cis and trans-side addition of reagents, revealed the pore orientation in the lipid membrane. Activated PEG thiols covalently blocked the pores over a longer duration in a charge-independent manner, establishing the large diameter and orientation of the formed pores. While the covalent binding of thiol reagents caused a drop in the pore conductance, cationic cyclic octasaccharides produced time-resolved translocation events, confirming the structural flexibility and tunability of the pores. The ability of the pore to accommodate large analytes and the considerable current amplitude variation following bond formation events are promising for developing platforms to resolve multistep chemical reactions at the single-molecule level for applications in synthetic nanobiotechnology.